Protein: Pparg (peroxisome proliferator-activated receptor gamma)
Species: Rattus norvegicus
Database: PhosphoSitePlus regulatory sites
Protein type: DNA-binding; Nuclear receptor; Transcription factor
UniProt: O88275

Modified sites with a known effect (1):
- S112 phosphorylation: AIKVEPAsPPYYSEK | process: apoptosis, induced; cell differentiation, induced; transcription, induced; transcription, inhibited | PMID 35121022; 36840344; 38125359
